D-apionate (cpd38097) in ModelSEED biochemistry

formula C5H9O6, charge -1; SMILES O=C([O-])[C@H](O)C(O)(CO)CO; InChIKey WCFGGAKDAXZIAM-VKHMYHEASA-M

Synonyms: (2R)-2,3,4-trihydroxy-3-(hydroxymethyl)butanoate; (2R)-apionate

ChEBI 141352

Formed in:
- H2O + D-apionolactone => H+ + D-apionate (rxn54211)
Consumed in:
- NAD + D-apionate <=> NADH + H+ + 3-oxoisoapionate (rxn54207)